# Hydrolysis of psychosine
KEGG network element N01712, Homo sapiens
Type: Reference

## Definition
Psychosine -- GALC -> Sphingosine

## Steps
(1) Psychosine is converted or moved to Sphingosine by GALC.

## Metabolites
* Psychosine (C01747)
* Sphingosine (C00319)

## Genes
* GALC; galactosylceramidase (GeneID 2581)

## Network maps
* Sphingolipid degradation (nt06014)
* Lysosome (nt06551)

## Pathways
* Sphingolipid metabolism (hsa00600)
